Reaction: N-Succinyl-L-alanine <-> N-Succinyl-D-alanine (SABIO-RK)
MetaNetX Reaction: MNXR134026

Geobacillus kaustophilus: Acting on amino acids and derivatives (EC 5.1.1), menC (Q5L1G9). Source: Evolution of enzymatic activities in the enolase superfamily: N-succinylamino acid racemase and a new pathway for the irreversible conversion of D- to L-amino acids (PMID 16584181).
  - N-Succinyl-L-alanine => N-Succinyl-D-alanine; recombinant; pH 7.9, 25 °C; kcat/Km(N-Succinyl-L-alanine) 3.4e+04 ± 3000 M^-1 s^-1, Km(N-Succinyl-L-alanine) 0.0026 ± 0.001 M, kcat 89 ± 9 s^-1